Acetyl-CoA biosynthesis in Streptococcus pyogenes serotype M2 (strain MGAS10270)

Class: Metabolic intermediate biosynthesis

Sub-pathway: acetyl-CoA from acetate
Step 1 of 2: Acetate kinase, gene ackA (MGAS10270_Spy0096), UniProt Q1JJ12, EC 2.7.2.1
  acetate + ATP = acetyl phosphate + ADP [RHEA:11352]
  Cofactors: Mg(2+), Mn(2+)
  Location: Cytoplasm
  Function: Catalyzes the formation of acetyl phosphate from acetate and ATP. Can also catalyze the reverse reaction.
  Evidence for the pathway: by sequence model
